Alpha-2A adrenergic receptor (gene ADRA2A, UniProt P08913, HMDBP01601, locus 10q24-q26); also called Alpha-2 adrenergic receptor subtype C10, Alpha-2A adrenoceptor, Alpha-2A adrenoreceptor, Alpha-2AAR

Organism: Homo sapiens
Type: enzyme
Location: Cell membrane; Multi-pass membrane protein
General function: Involved in G-protein coupled receptor protein signaling pathway
Specific function: Alpha-2 adrenergic receptors mediate the catecholamine- induced inhibition of adenylate cyclase through the action of G proteins. The rank order of potency for agonists of this receptor is oxymetazoline > clonidine > epinephrine > norepinephrine > phenylephrine > dopamine > p-synephrine > p-tyramine > serotonin = p-octopamine. For antagonists, the rank order is yohimbine > phentolamine = mianserine > chlorpromazine = spiperone = prazosin > propanolol > alprenolol = pindolol
Domains: 7tm_1 (PF00001)

Associated metabolites
Phenylephrine; Norepinephrine (PMID 17139284, 17016423, 11306720, 10742288, 9836297, 1980236, 18680204, 18064417); Tyramine; Phenylpropanolamine; Pseudoephedrine; Epinephrine; p-Synephrine; p-Octopamine; Bethanidine (PMID 17139284, 17016423); Ziprasidone (PMID 17848919); Cabergoline (PMID 18691132, 10641988, 12388667); Ropinirole (PMID 18691132); Dihydroergotamine (PMID 14744615); Mirtazapine (PMID 14628003, 11607047, 10793320, 11931344, 11939713, 12523492); Pramipexole (PMID 18691132, 10641988); Dipivefrin (PMID 17139284, 17016423); Brimonidine (PMID 10799649, 11481271, 1373179, 11752352); Amoxapine (PMID 6086881, 9589848); Lisuride (PMID 18691132); Guanabenz (PMID 8263811, 7903385, 8819507, 15265636, 9050980); Dexmedetomidine (PMID 11752127, 11834617, 14583739, 15087625, 15306201, 17692748); Trazodone (PMID 7855217, 17139284, 17016423); Phentolamine (PMID 16273345, 10988273, 17115069, 12721093, 12770936, 7562640, 1346768, 6176798); Ergotamine (PMID 17139284, 17016423, 18066532); Tizanidine (PMID 8930173); Apomorphine (PMID 18691132); Epinastine (PMID 8836655); Tolazoline (PMID 11938943); Fenoldopam (PMID 17139284, 17016423, 7670737); Benzphetamine (PMID 17139284, 17016423); Phenoxybenzamine (PMID 11395517); Oxymetazoline (PMID 1327384, 17164433, 7892112); Apraclonidine (PMID 17139284, 17016423, 11481271, 17824139, 16921219, 12630335, 14575724, 15748550, 20399934, 17572343, 16935593); Guanfacine (PMID 10942848, 17173664, 15928018, 11164065, 1356794, 20331927); Doxepin (PMID 7855217); Nefazodone (PMID 7855217); Pergolide (PMID 18691132, 10641988); Bromocriptine (PMID 20138024, 18691132, 10641988); Aripiprazole (PMID 17848919); Paliperidone (PMID 11132243); Yohimbine (PMID 17558432, 17664022, 10506165, 12591093, 16325800, 10611634); Methotrimeprazine (PMID 15701205, 2870716, 6149771); Methamphetamine (PMID 9551769, 15955613, 12453616); Propericiazine (PMID 6149771); Zuclopenthixol (PMID 12957216); Lofexidine (PMID 1357064, 10598217, 10882840); Mianserin (PMID 16814817); Droxidopa (PMID 21173850, 18680204, 11306720); Xylometazoline (PMID 20030735, 2868542); Naphazoline (PMID 8930173, 17852165, 11180982); spiperone

Gene Ontology
Component: integral to membrane; intrinsic to membrane; membrane part; cell part
Function: alpha2-adrenergic receptor activity; alpha-adrenergic receptor activity; adrenergic receptor activity; g-protein coupled amine receptor activity; g-protein coupled receptor activity; molecular transducer activity; signal transducer activity; receptor activity; transmembrane receptor activity
Process: signaling pathway; cell surface receptor linked signaling pathway; g-protein coupled receptor protein signaling pathway; signaling

References
PMID 15489334, PMID 17081983, PMID 15164054, PMID 2823383, PMID 2568356, PMID 2170371, PMID 10948191, PMID 16567612, PMID 1849485, PMID 1678390, PMID 1678850, PMID 11888275